Ligand: 2MeSADP
Type: synthetic organic

Targets:
- P2Y12 receptor [P2RY12] (agonist, full agonist, family selective; pKi 9.2; human; PMID 11196645)
- P2Y13 receptor [P2RY13] (agonist, full agonist, family selective; pIC50 9.0; human; PMID 12815166)
- P2Y1 receptor [P2RY1] (agonist, full agonist, non-selective; pIC50 5.4-7.0; human; PMID 9154346, 12391289)